Relations of Homo sapiens PAIP2 in Comparative Toxicogenomics Database, through Pathway Commons
Gene-to-gene relations here were derived automatically, often by joining two papers through a shared chemical. They need not mean that one gene acts on the other.

PAIP2 has its expression controlled by INS [PMID 28628672].
PAIP2 has its state changed by AGL [PMID 12820898, 24700805]; AHR [PMID 8738555, 12820898]; DEK [PMID 12820898, 28558019]; ESR1 [PMID 12820898, 31520823]; FAM66C [PMID 12820898, 34418280]; FGF21 [PMID 12820898, 15902306]; G3BP1 [PMID 12820898, 35945655]; HNF1B [PMID 12820898, 32623698]; IGF1 [PMID 12820898, 29330302]; INS [PMID 3511099, 7956951, 8725009, 8895337, 9589670, 11162573 and 20 more]; KCND2 [PMID 12820898, 34418280]; LPL [PMID 12820898, 20628023]; MIR23B [PMID 12820898, 34418280]; NAT2 [PMID 12820898]; NR0B2 [PMID 12820898, 22062806]; NR1I2 [PMID 12820898, 24204015, 26616219]; NUPR1 [PMID 12820898, 16822955]; PKM [PMID 12820898, 22574221]; PON2 [PMID 12820898, 16185677]; PPARA [PMID 12820898, 20404010]; PPARG [PMID 12820898, 32623698]; RBP4 [PMID 12820898, 31228551]; RETN [PMID 12820898, 14671216]; RNASEL [PMID 12820898, 24651439]; SGK2 [PMID 12820898, 24204015].
PAIP2 has its state changed by SLC2A1 [PMID 12820898, 21265952, 23615963]; SLC5A1 [PMID 12820898, 23927891]; SORD [PMID 12820898, 32367058]; TNF [PMID 7956951, 12820898, 20943792]; YWHAZ [PMID 12820898, 35945655].
PAIP2 is affected by 17beta-estradiol [PMID 31614463]; 3-isobutyl-1-methyl-7H-xanthine [PMID 28628672]; Arsenic [PMID 25304211]; Glucose [PMID 12820898]; N(alpha)-methyl-L-tryptophan [PMID 31054353]; all-trans-retinoic acid [PMID 21934132]; aristolochic acid A [PMID 33212167]; benzo[a]pyrene [PMID 27901495]; bisphenol A [PMID 28628672, 34186270, 37567409]; bisphenol F [PMID 34186270]; copper(II) oxide [PMID 22077320]; dexamethasone [PMID 28628672]; dicrotophos [PMID 28302478]; ethanol [PMID 29432896]; ethyl methanesulfonate [PMID 23649840]; fructose [PMID 12820898]; indometacin [PMID 28628672]; methyl methanesulfonate [PMID 23649840]; ozone [PMID 35430440]; potassium dichromate [PMID 23718831]; valproic acid [PMID 23179753].
PAIP2 is in a complex with SLC2A5.